A biochemical reaction

[Equation]
4-Hydroxyphenylglyoxylate <=> 4-Hydroxybenzaldehyde + CO2

[Compounds]
  CO2 (C00011, CO2)
  4-Hydroxybenzaldehyde (C00633, C7H6O2)
  4-Hydroxyphenylglyoxylate (C03590, C8H6O4)

[Substrate-product pairs]
  4-Hydroxybenzaldehyde / 4-Hydroxyphenylglyoxylate (RC00595)

[Pathways]
  Aminobenzoate degradation (map00627)
  Microbial metabolism in diverse environments (map01120)

This reaction is 4-hydroxybenzoylformate carboxy-lyase.
KEGG reaction R02672

[Enzymes]
  benzoylformate decarboxylase (EC 4.1.1.7)

[Orthologs]
  benzoylformate decarboxylase (mdlC, K01576)
